Organism: Escherichia coli K-12
Assembly: Oligomer or Filaments

Components:
- UniProt EBI-6672067
- seqA (Negative modulator of initiation of replication, UniProt P0AFY8)

PDB structures: 1lrr, 1xrx
Evidence: physical interaction evidence used in manual assertion (ECO:0000353); intact:EBI-6671685
References: PMID 12379844

Complex: SeqA-DNA complex
Complex Portal accession: CPX-1955
Also called: seqa-dna-complex; seqa-dsdna-complex; SeqA filament-hemimethylated dsDNA complex; SeqA multimer-hemimethylated dsDNA complex; SeqA oligomer-hemimethylated dsDNA complex; SeqA-hemimethylated dsDNA complex; SeqA-dsDNA complex; SeqA filament-dsDNA complex; SeqA multimer-dsDNA complex; SeqA oligomer-DNA complex; SeqA filament-hemimethylated DNA complex; SeqA multimer-hemimethylated DNA complex; SeqA oligomer-hemimethylated DNA complex; SeqA-hemimethylated DNA complex; SeqA filament-DNA complex; SeqA multimer-DNA complex; SeqA oligomer-dsDNA complex

Believed to be involved in negative supercoiling of the DNA forming nucleoid compaction. SeqA forms filaments on methylated and hemimethylated DNA but has a higher avidity for hemimethylated GATC sites. Hemimethylated DNA is created during complementary strand synthesis before Dam protein fully methylates the new stand. Binding of SeqA to hemimethylated DNA sequesters the chromosomal replication origin, oriC, preventing re-methylation of DNA by Dam and in turn stopping premature re-initiation of replication during one replication cycle. Depletion of the SeqA pool towards the end of the replication cycle allows Dam protein to displace SeqA from the hemimethylated DNA, allowing it to fully methylate the DNA and initiate a new cycle of DNA replication. The SeqA-DNA complex travels with the replication folk sequentially binding to the majority of hemimethylated GATC sites of the newly-synthesized dsDNA. SeqA can form multimers consisting of dimers, tetramers octamers and higher order filaments but it is believed that the main form in vivo are filaments.

Properties: A filament made up of many SeqA molecules attached to GATC sites of dsDNA. The basic components of the filament may always be dimers rather than monomers. The N-terminal 35 residues are responsible for the filament formations while the C-terminal 118 residues form the DNA-binding sites.

Gene Ontology: negative regulation of DNA-dependent DNA replication initiation (GO:0032297); sequence-specific DNA binding (GO:0043565); SeqA-DNA complex (GO:1990097)